RPLP0P5 (Homo sapiens): relations recorded in Comparative Toxicogenomics Database

RPLP0P5 is affected by butan-1-ol [PMID 29432896].